Organism: Staphylococcus haemolyticus JCSC1435
EC: 5.3.1.26
Domains: LacAB_rpiB (PF02502)

## Pathways
D-galactose 6-phosphate degradation; Galactose metabolism (map00052)

## Gene Ontology
Biological process: galactose catabolic process; lactose catabolic process via tagatose-6-phosphate
Molecular function: galactose-6-phosphate isomerase activity

## References
PMID 16237012

Protein: Galactose-6-phosphate isomerase subunit LacB (gene LACB, UniProt Q4L873, HMDBP12422)